EC 1.2.1.108: alcohol-forming fatty acyl-CoA reductase (NADH)

Reaction catalysed:
- a long-chain fatty acyl-CoA + 2 NADH + 2 H(+) = a long-chain primary fatty alcohol + 2 NAD(+) + CoA
Comments:
- The enzyme has been characterized from the photosynthetic flagellate Euglena gracilis.
- The alcohol is formed by a four-electron reduction of fatty acyl-CoA by NADH.
- Although the reaction proceeds through an aldehyde intermediate, a free aldehyde is not released.
- cf.EC 1.2.1.84.
Class: Oxidoreductases (EC 1.-.-.-) > Acting on the aldehyde or oxo group of donors (EC 1.2.-.-) > With NAD(+) or NADP(+) as acceptor (EC 1.2.1.-)
Rhea reactions: a long-chain fatty acyl-CoA + 2 NADH + 2 H(+) = a long-chain primary fatty alcohol + 2 NAD(+) + CoA (RHEA:84767)
